Text mining of the figure suggests these Homo sapiens genes: NOS2, VIP, COMP

Caption: The development of OA is mediated by inflammatory factors and ADAMTS. TNF-α induces the production of prostaglandins (PG), IL-1, IL-6, IL-8, nitric oxide synthase (NOS), and cyclooxygenase-2 (COX-2); upregulates the expression of matrix metalloproteinase and ADAMTS-4, ADAMTS-5; and inhibits the production of proteoglycan and type II collagen, resulting in cartilage destruction and OA. This process is also affected by the IL1-β/MAPK pathway. COMP also plays an important role in the occurrence of OA. In particular, TNF-α, vasoactive intestinal peptide (VIP) can directly act on COMP, thus affecting the progression of OA. The PACAP is also evidenced to exert an anti-inflammatory function in OA. The expression of ADAMTS-7 is upregulated at the gene and transcriptional levels by TNF-α, and ADAMTS-7 further increases TNF-α levels, resulting in a positive feedback loop, accelerating the degradation of COMP and the onset and progression of OA. This process is mainly inhibited by the antibody against ADAMTS. Interleukin and growth factors are also implicated in the development of OA. For example, IL-1β can increase the synthesis of various proteolytic enzymes, such as ADAMTS metalloproteinases and matrix metalloproteinases (MMPs) and inhibit the synthesis of proteoglycan. TGF-β not only increases the ADAMTS-4 mRNA levels but also stimulates the expression of ADAMTS-16 in chondrocytes, which has important regulatory significance for the progression of OA.
Paper: The Mechanism and Role of ADAMTS Protein Family in Osteoarthritis. Ting Li, et al. Biomolecules. 2022 Jul;12(7):959. PMC9313267, F2
Pathway figure: Mechanism and Role of ADAMTS Protein Family in Osteoarthritis
